STK39
Organism: Homo sapiens
Modification: phosphorylation
Protein name: STE20/SPS1-related proline-alanine-rich protein kinase

Substrates and sites (the sources may list a subunit or partner of the modifying enzyme):
1. SLC12A1: Ser91 [REACH, SIGNOR; PMID 21321328, 33498219]; Thr95 [PhosphoSite, SIGNOR; PMID 21321328]; Thr100 [PhosphoSite, REACH, SIGNOR; PMID 21321328, 33498219]; Thr105 [PhosphoSite, REACH, SIGNOR; PMID 21321328, 30248150, 33498219]; Ser130 [REACH, SIGNOR; PMID 33498219, 21321328]
2. SLC12A2: Thr203 [HPRD, PhosphoSite, REACH; PMID 27782176]; Thr207 [HPRD, PhosphoSite]; Thr212 [HPRD, PhosphoSite, RLIMS-P; PMID 16669787]
3. SLC12A3: Thr46 [PhosphoSite]; Thr55 [PhosphoSite, REACH, SIGNOR; PMID 21907141, 25651566, 26728390]; Thr60 [PhosphoSite, REACH; PMID 26728390, 30248150]
4. SLC12A4: Thr5 [PhosphoSite]; Thr983 [PhosphoSite]
5. SLC12A5: Thr6 [PhosphoSite, REACH; PMID 32413057]; Thr1032 [PhosphoSite]
6. SLC12A6: Ser96 [PhosphoSite, REACH, SIGNOR, Sparser; PMID 24043619]; Thr160 [PhosphoSite]; Thr1048 [PhosphoSite, REACH, RLIMS-P; PMID 27782176]
7. SLC12A7: Thr973 [PhosphoSite]; Thr980 [PhosphoSite]
8. SLC4A4: Ser65 [PhosphoSite]
9. SNAI1: Thr203 [PhosphoSite, REACH, SIGNOR, Sparser; PMID 34335956]